# GAS6
Organism: Homo sapiens
Protein name: Growth arrest-specific protein 6

Receptors in cell-cell communication lists:
- AXL (Tyrosine-protein kinase receptor UFO): listed by Baccin 2019 (via LIANA), CellCall (via LIANA), CellChatDB (via LIANA), CellChatDB v2, CellPhoneDB (via LIANA), CellPhoneDB v5, CellTalkDB, Cellinker (via LIANA), ConnectomeDB2025, EMBRACE (via LIANA), Guide to Pharmacology (via LIANA), HPMR (via LIANA), ICELLNET v2, LIANA consensus, LRdb, NicheNet v1, NicheNet v2, OmniPath ligrecextra, Ramilowski 2015, Raredon 2019, connectomeDB2020, iTALK; GAS signalling; secreted signaling; Signaling by Growth arrest; ligand-receptor; secreted ligand; literature supported; stimulation; Cell-cell adhesion; PMID 27801848, 7854420, 8939948, 8621659, 16362042, 25074926, 27893463, 7867073, 25242553, 12218057, 35022267, 28049763, 32707033, 27829217, 18988627, 23331499
- MERTK (Tyrosine-protein kinase Mer): listed by Baccin 2019 (via LIANA), CellChatDB (via LIANA), CellChatDB v2, CellPhoneDB (via LIANA), CellPhoneDB v5, CellTalkDB, Cellinker (via LIANA), ConnectomeDB2025, EMBRACE (via LIANA), Guide to Pharmacology (via LIANA), HPMR (via LIANA), ICELLNET (via LIANA), ICELLNET v2, LIANA consensus, LRdb, NicheNet v1, NicheNet v2, OmniPath ligrecextra, Ramilowski 2015, Raredon 2019, connectomeDB2020, iTALK; GAS signalling; secreted signaling; Signaling by Growth arrest; ligand-receptor; secreted ligand; literature supported; stimulation; Cell-cell adhesion; PMID 27801848, 9160883, 8939948, 25074926, 23331499
- TYRO3 (Tyrosine-protein kinase receptor TYRO3): listed by Baccin 2019 (via LIANA), CellChatDB (via LIANA), CellChatDB v2, CellPhoneDB (via LIANA), CellPhoneDB v5, CellTalkDB, Cellinker (via LIANA), ConnectomeDB2025, EMBRACE (via LIANA), Guide to Pharmacology (via LIANA), HPMR (via LIANA), ICELLNET v2, LIANA consensus, LRdb, NicheNet v1, NicheNet v2, OmniPath ligrecextra, Ramilowski 2015, connectomeDB2020, iTALK; GAS signalling; secreted signaling; Signaling by Growth arrest; ligand-receptor; secreted ligand; literature supported; stimulation; PMID 27801848, 25568918, 7867073, 8939948, 8621659, 25074926